RHEA:31455: riboflavin reductase [NAD(P)H]

Enzyme classification: EC 1.5.1.41, riboflavin reductase [NAD(P)H]
Equation: reduced riboflavin + NAD(+) = riboflavin + NADH + 2 H(+)
Left side:
- reduced riboflavin [1,5-dihydroriboflavin]: CHEBI:17607; formula C17H22N4O6, charge 0; SMILES Cc1cc2c(cc1C)N(C[C@H](O)[C@H](O)[C@H](O)CO)c1[nH]c(=O)[nH]c(=O)c1N2
- NAD(+) [NAD(1−)]: CHEBI:57540; formula C21H26N7O14P2, charge -1; SMILES NC(=O)c1ccc[n+]([C@@H]2O[C@H](COP(=O)([O-])OP(=O)([O-])OC[C@H]3O[C@@H](n4cnc5c(N)ncnc54)[C@H](O)[C@@H]3O)[C@@H](O)[C@H]2O)c1
Right side:
- riboflavin [riboflavin(1−)]: CHEBI:57986; formula C17H19N4O6, charge -1; SMILES Cc1cc2nc3c(=O)[n-]c(=O)nc-3n(C[C@H](O)[C@H](O)[C@H](O)CO)c2cc1C
- NADH [NADH(2−)]: CHEBI:57945; formula C21H27N7O14P2, charge -2; SMILES NC(=O)C1=CN([C@@H]2O[C@H](COP(=O)([O-])OP(=O)([O-])OC[C@H]3O[C@@H](n4cnc5c(N)ncnc54)[C@H](O)[C@@H]3O)[C@@H](O)[C@H]2O)C=CC1
- 2 x H(+) [hydron]: CHEBI:15378; formula H, charge 1; SMILES [H+]
Reaction SMILES (left to right): CC1=C(C)C=C2C(=C1)N/C1=C(/NC(=O)NC1=O)N2C[C@H](O)[C@H](O)[C@H](O)CO.NC(=O)C1=CC=C[N+]([C@@H]2O[C@H](COP(=O)([O-])OP(=O)([O-])OC[C@H]3O[C@@H](N4C=NC5=C4N=CN=C5N)[C@H](O)[C@@H]3O)[C@@H](O)[C@H]2O)=C1>>CC1=C(C)C=C2C(=C1)/N=C1C(=O)[N-]C(=O)\N=C/1N2C[C@H](O)[C@H](O)[C@H](O)CO.NC(=O)C1=CN([C@@H]2O[C@H](COP(=O)([O-])OP(=O)([O-])OC[C@H]3O[C@@H](N4C=NC5=C4N=CN=C5N)[C@H](O)[C@@H]3O)[C@@H](O)[C@H]2O)C=CC1.[H+].[H+]
Status: approved, chemically balanced.
Gene Ontology function: GO:0052875 riboflavin reductase [NAD(P)H] activity
Cross-references: EcoCyc RXN-12445; MetaCyc RXN-12445; KEGG R09750

Enzymes curated in Swiss-Prot (4 proteins, 4 organisms):
- Salmonella typhimurium (strain LT2 / SGSC1412 / ATCC 700720): fre, NAD(P)H-flavin reductase (Q9L6L9; experimental; PMID:10894741)
- Escherichia coli (strain K12): fre, NAD(P)H-flavin reductase (P0AEN1; by similarity)
- Escherichia coli O157:H7: fre, NAD(P)H-flavin reductase (P0AEN3; by similarity)
- Escherichia coli O6:H1 (strain CFT073 / ATCC 700928 / UPEC): fre, NAD(P)H-flavin reductase (P0AEN2; by similarity)

Literature: PMID:2050627, PMID:10353815, PMID:3305505
